Target: microtubule affinity regulating kinase 2
Class: enzyme
Family: MARK subfamily
Genes: human MARK2; mouse Mark2; rat Mark2

Ligands:
1. PCC0105003 (inhibitor, inhibition; pIC50 8.7; human; PMID 38112022)